MNXR194902: estrone sulfotransferase

Reaction: 3'-phosphoadenylyl sulfate (MNXM1104555) + hEST (MNXM1137267) = Enzyme-ligand complex (MNXM162296)
Not balanced or not checked.
EC numbers: 2.8.2.4 (estrone sulfotransferase)

The same reaction in each source database:
- SABIO-RK 15460: 3'-Phosphoadenylyl sulfate + hEST = Enzyme-ligand complex
